Pathway figure: Proposed model for UCP2-SIRT3 (uncoupling protein 2-sirtuin 3) signaling pathway on cerebral ischemia–reperfusion injury
Paper: Cytoprotective Effect of the UCP2-SIRT3 Signaling Pathway by Decreasing Mitochondrial Oxidative Stress on Cerebral Ischemia–Reperfusion Injury. Jing Su, et al. Int J Mol Sci. 2017 Jul;18(7):1599. PMC5536086, F1
Candidate Homo sapiens genes, from OCR of the figure and alias matching: UCP2, SIRT3, ROS1
Candidate Mus musculus genes, from OCR of the figure and alias matching: Ucp2, Sirt3, Ros1

Caption: Proposed model for UCP2-SIRT3 (uncoupling protein 2-sirtuin 3) signaling pathway on cerebral ischemia–reperfusion injury. (A) Mitochondrial dysfunction caused by cerebral ischemia–reperfusion injury leads cells to death. (B) Protective mechanism of UCP2-SIRT3 signaling pathway on mitochondria damage.
